MNXR99126: Octanoate (n-C8:0) exchange

Reaction: octanoate [side 1] = octanoate [side 2]
Mass and charge balanced. Transport between compartments.

The same reaction in each source database:
- BiGG EX_octa_e (Octanoate (n-C8:0) exchange): Octanoate (n-C8:0) [model boundary] = Octanoate (n-C8:0) [extracellular]
- BiGG FA80tp (Fatty acid peroxisomal transport): Octanoate (n-C8:0) [peroxisome] = Octanoate (n-C8:0) [cytosol]
- BiGG OCTAt (Octanoate transport via diffusion): Octanoate (n-C8:0) [cytosol] = Octanoate (n-C8:0) [extracellular]
- BiGG OCTAtex (Octanoate transport via diffusion (extracellular to periplasm)): Octanoate (n-C8:0) [periplasm] = Octanoate (n-C8:0) [extracellular]
- MetaCyc TRANS-RXN0-272: octanoate [outside] => octanoate [inside]
- Rhea 29759: octanoate(in) = octanoate(out)
- ModelSEED rxn09036 (Octanoate transport via diffusion (extracellular to periplasm); OCTAtex; Octanoate transport via diffusion; TRANS-RXN0-272.cp; fatty acid transport): octanoate [inside] = octanoate [outside]
- ModelSEED rxn09840 (fatty acid peroxisomal transport; FA80tp; Octanoate transport via diffusion; TRANS-RXN0-272.cp; fatty acid transport): octanoate [inside] = octanoate [outside]
- ModelSEED rxn29141 (TRANS-RXN0-272.cp; Octanoate transport via diffusion; fatty acid transport): octanoate [outside] = octanoate [inside]
- ModelSEED rxn29352 (TRANS-RXNAVI-26408.ce.brachyexp.CPD-195_CPD-195; Octanoate transport via diffusion; TRANS-RXN0-272.cp; fatty acid transport): octanoate [outside] = octanoate [inside]
- VMH OCTAt: octanoate (n-C8:0) [extracellular] => octanoate (n-C8:0) [cytosol]
- VMH OCTAte: octanoate (n-C8:0) [cytosol] => octanoate (n-C8:0) [extracellular]
